MHC presentation (cancer)
KEGG network variation map nt06229, Homo sapiens
Category: Disease view; Cancer signaling

## Members
- Antigen processing and presentation by MHC class I molecules (N00363): TAP1/2 == TAPBP == (PDIA3+CALR) -> (MHCI+B2M)
- KSHV MIR1/2 to antigen processing and presentation by MHC class I molecules (N00184): (MIR1,MIR2) -| MHCI
- KSHV MIR2 to cell surface molecule-endocytosis (N00185): MIR2 -| (ICAM1,CD86,MICA,MICB,CLEC2B,IFNGR1)
- HTLV-1 p12 to antigen processing and presentation by MHC class I molecules (N00492): P12 -| (MHCI+B2M)
